RPE65 (Homo sapiens): relations recorded in KEGG
Pathway Commons derived these pairs by rule from the database's reactions. Any PMIDs belong to those reactions, and may not test the pair.

RPE65 catalyses a step that precedes the step catalysed by ACER3; ALDH3A1; ALDH3A2; ASAH1; MGLL; MOGAT3; PNLIPRP2.